Organism: Geobacillus thermodenitrificans (strain NG80-2)

Member: Uronate isomerase, gene uxaC (GTNG_1765), UniProt A4IP75, EC 5.3.1.12
  D-glucuronate = D-fructuronate [RHEA:13049]
  aldehydo-D-galacturonate = keto-D-tagaturonate [RHEA:27702]
  Evidence for the pathway: by sequence model
Member: Mannonate dehydratase, gene uxuA (GTNG_1764), UniProt A4IP74, EC 4.2.1.8
  D-mannonate = 2-dehydro-3-deoxy-D-gluconate + H2O [RHEA:20097]
  Cofactors: Fe(2+), Mn(2+)
  Function: Catalyzes the dehydration of D-mannonate.
  Evidence for the pathway: by sequence model

Pathway: pentose and glucuronate interconversion (carbohydrate metabolism) in Geobacillus thermodenitrificans (strain NG80-2).
